Relations of Homo sapiens MFSD12 in Comparative Toxicogenomics Database, through Pathway Commons
Gene-to-gene relations here were derived automatically, often by joining two papers through a shared chemical. They need not mean that one gene acts on the other.

MFSD12 has its expression controlled by TGFB1 [PMID 30165855].
MFSD12 is affected by 17beta-estradiol [PMID 30165855, 31614463]; Lactic Acid [PMID 30851411]; N(alpha)-methyl-L-tryptophan [PMID 31054353]; acrylamide [PMID 32763439]; all-trans-retinoic acid [PMID 33167477]; benzo[a]pyrene diol epoxide I [PMID 19150397]; butanal [PMID 26079696]; cadmium atom [PMID 35301059]; cisplatin [PMID 27392435]; copper(II) sulfate [PMID 19549813]; hydrogen peroxide [PMID 20044591]; ivermectin [PMID 32959892]; paracetamol [PMID 22230336, 29067470]; propanal [PMID 26079696]; sodium arsenite [PMID 20371982]; sunitinib [PMID 31533062]; valproic acid [PMID 23179753, 25979313, 28001369, 29154799]; volatile organic compound [PMID 20823639].